Transferred to 7.2.1.2
EC 1.18.1.8
Class: Oxidoreductases > Acting on iron-sulfur proteins as donors > With NAD+ or NADP+ as acceptor

Comment:
- Transferred entry: ferredoxin-NAD+ oxidoreductase (Na+-transporting). Now EC 7.2.1.2, ferredoxin-NAD+ oxidoreductase (Na+-transporting)

History:
- EC 1.18.1.8 created 2015, deleted 2018
